Candidate Homo sapiens genes, from OCR of the figure and alias matching: TLR4, MYD88, IL1B, TNF

Caption: Graphcal abstract. The dysfunction in gut microbiota could impair the tight junction of gut epithelial cells. Then, the LPS of gut microbiota could enter periphery through lack gut barrier and cause endotoxemia. After entering the periphery, LPS could induce inflammatory response in liver through the TLR4/NF-κB pathway [ (1) TLR4 in cellular membrane is activated after bind with LPS; (2) Activated TLR4 recruited MyD88 in cytoplasma to form a TLR4-MyD88 complex; (3) TLR4-MyD88 complex induced the phosphorylation of IκB and NF-κBp65; (4) Phosphorylated NF-κBp65 entered the nucleus and induced the transcription of pro-inflammatory factors such as IL-1β, IL-6 and TNF-α, whereas phosphorylated IκB was degraded in cytoplasma]. The inflammatory response in liver and the released cytokines could contribute to the progression of T2DM through inducing the insulin resistance and the dysfunction of pancreatic β cell. BHRS treatment ameliorated T2DM through regulating the dysbiosis of gut microbiota, enhancing the gut permeability and inhibiting the activation of TLR4/NF-κB pathway.
Paper: Baihu renshen decoction ameliorates type 2 diabetes mellitus in rats through affecting gut microbiota enhancing gut permeability and inhibiting TLR4/NF-κB-mediated inflammatory response. Bin Yao, et al. Front Cell Infect Microbiol. 2022;12:1051962. PMC9691847, F6
Pathway figure: Baihu renshen decoction ameliorates type 2 diabetes mellitus in rats through affecting gut microbiota enhancing gut permeability and inhibiting TLR4/NFKB-mediated inflammatory response
